Enzyme class EC 2.6.1.-: Transferases > Transferring nitrogenous groups > Transaminases

Members:

- EC 2.6.1.1: aspartate transaminase. L-aspartate + 2-oxoglutarate = oxaloacetate + L-glutamate
- EC 2.6.1.2: alanine transaminase. L-alanine + 2-oxoglutarate = pyruvate + L-glutamate
- EC 2.6.1.3: cysteine transaminase. L-cysteine + 2-oxoglutarate = 2-oxo-3-sulfanylpropanoate + L-glutamate
- EC 2.6.1.4: glycine transaminase. glycine + 2-oxoglutarate = glyoxylate + L-glutamate
- EC 2.6.1.5: tyrosine transaminase. L-tyrosine + 2-oxoglutarate = 3-(4-hydroxyphenyl)pyruvate + L-glutamate
- EC 2.6.1.6: leucine transaminase. L-leucine + 2-oxoglutarate = 4-methyl-2-oxopentanoate + L-glutamate
- EC 2.6.1.7: kynurenine--oxoglutarate transaminase. L-kynurenine + 2-oxoglutarate = kynurenate + L-glutamate + H2O
- EC 2.6.1.8: Deleted entry
- EC 2.6.1.9: histidinol-phosphate transaminase. L-histidinol phosphate + 2-oxoglutarate = 3-(imidazol-4-yl)-2-oxopropyl phosphate + L-glutamate
- EC 2.6.1.10: Transferred entry: 2.6.1.21 (D-amino-acid transaminase)
- EC 2.6.1.11: acetylornithine transaminase. N(2)-acetyl-L-ornithine + 2-oxoglutarate = N-acetyl-L-glutamate 5-semialdehyde + L-glutamate
- EC 2.6.1.12: alanine--oxo-acid transaminase. a 2-oxocarboxylate + L-alanine = an L-alpha-amino acid + pyruvate
- EC 2.6.1.13: ornithine aminotransferase. a 2-oxocarboxylate + L-ornithine = L-glutamate 5-semialdehyde + an L-alpha-amino acid
- EC 2.6.1.14: asparagine--oxo-acid transaminase. a 2-oxocarboxylate + L-asparagine = 2-oxosuccinamate + an L-alpha-amino acid
- EC 2.6.1.15: glutamine--pyruvate transaminase. L-glutamine + pyruvate = 2-oxoglutaramate + L-alanine
- EC 2.6.1.16: glutamine--fructose-6-phosphate transaminase (isomerizing). D-fructose 6-phosphate + L-glutamine = D-glucosamine 6-phosphate + L-glutamate
- EC 2.6.1.17: succinyldiaminopimelate transaminase. N-succinyl-(2S,6S)-2,6-diaminopimelate + 2-oxoglutarate = (S)-2-succinylamino-6-oxoheptanedioate + L-glutamate
- EC 2.6.1.18: beta-alanine--pyruvate transaminase. 3-oxopropanoate + L-alanine = beta-alanine + pyruvate
- EC 2.6.1.19: 4-aminobutyrate--2-oxoglutarate transaminase. 4-aminobutanoate + 2-oxoglutarate = succinate semialdehyde + L-glutamate
- EC 2.6.1.20: Deleted entry
- EC 2.6.1.21: D-amino-acid transaminase. D-alanine + 2-oxoglutarate = D-glutamate + pyruvate
- EC 2.6.1.22: (S)-3-amino-2-methylpropionate transaminase. (S)-3-amino-2-methylpropanoate + 2-oxoglutarate = 2-methyl-3-oxopropanoate + L-glutamate
- EC 2.6.1.23: 4-hydroxyglutamate transaminase. (4S)-4-hydroxy-L-glutamate + 2-oxoglutarate = (4R)-4-hydroxy-2-oxoglutarate + L-glutamate
- EC 2.6.1.24: diiodotyrosine transaminase. 3,5-diiodo-L-tyrosine + 2-oxoglutarate = 3-(3,5-diiodo-4-hydroxyphenyl)pyruvate + L-glutamate
- EC 2.6.1.25: Transferred entry: 2.6.1.24 (diiodotyrosine transaminase)
- EC 2.6.1.26: thyroid-hormone transaminase. 3,3',5-triiodo-L-thyronine + 2-oxoglutarate = 3,5,3'-triiodothyropyruvate + L-glutamate
- EC 2.6.1.27: tryptophan transaminase. L-tryptophan + 2-oxoglutarate = indole-3-pyruvate + L-glutamate
- EC 2.6.1.28: tryptophan--phenylpyruvate transaminase. 3-phenylpyruvate + L-tryptophan = indole-3-pyruvate + L-phenylalanine
- EC 2.6.1.29: diamine transaminase. an alkane-alpha,omega-diamine + 2-oxoglutarate = an omega-aminoaldehyde + L-glutamate
- EC 2.6.1.30: pyridoxamine--pyruvate transaminase. pyridoxamine + pyruvate = pyridoxal + L-alanine
- EC 2.6.1.31: pyridoxamine--oxaloacetate transaminase. pyridoxamine + oxaloacetate = pyridoxal + L-aspartate
- EC 2.6.1.32: valine--3-methyl-2-oxovalerate transaminase. (S)-3-methyl-2-oxopentanoate + L-valine = 3-methyl-2-oxobutanoate + L-isoleucine
- EC 2.6.1.33: dTDP-4-amino-4,6-dideoxy-D-glucose transaminase. dTDP-4-amino-4,6-dideoxy-D-glucose + 2-oxoglutarate = dTDP-4-dehydro-6-deoxy-alpha-D-glucose + L-glutamate
- EC 2.6.1.34: UDP-N-acetylbacillosamine transaminase. UDP-N-acetylbacillosamine + 2-oxoglutarate = UDP-2-acetamido-2,6-dideoxy-alpha-D-xylo-hex-4-ulose + L-glutamate
- EC 2.6.1.35: glycine--oxaloacetate transaminase. oxaloacetate + glycine = glyoxylate + L-aspartate
- EC 2.6.1.36: L-lysine 6-transaminase. L-lysine + 2-oxoglutarate = (S)-2-amino-6-oxohexanoate + L-glutamate
- EC 2.6.1.37: 2-aminoethylphosphonate--pyruvate transaminase. (2-aminoethyl)phosphonate + pyruvate = phosphonoacetaldehyde + L-alanine
- EC 2.6.1.38: histidine transaminase. L-histidine + 2-oxoglutarate = 3-(imidazol-5-yl)pyruvate + L-glutamate
- EC 2.6.1.39: 2-aminoadipate transaminase. L-2-aminoadipate + 2-oxoglutarate = 2-oxoadipate + L-glutamate
- EC 2.6.1.40: (R)-3-amino-2-methylpropionate--pyruvate transaminase. (R)-3-amino-2-methylpropanoate + pyruvate = 2-methyl-3-oxopropanoate + L-alanine
- EC 2.6.1.41: D-methionine--pyruvate transaminase. D-methionine + pyruvate = 4-methylsulfanyl-2-oxobutanoate + L-alanine
- EC 2.6.1.42: branched-chain-amino-acid transaminase. L-leucine + 2-oxoglutarate = 4-methyl-2-oxopentanoate + L-glutamate
- EC 2.6.1.43: aminolevulinate transaminase. 5-aminolevulinate + pyruvate = 4,5-dioxopentanoate + L-alanine
- EC 2.6.1.44: alanine--glyoxylate transaminase. glyoxylate + L-alanine = glycine + pyruvate
- EC 2.6.1.45: serine--glyoxylate transaminase. glyoxylate + L-serine = 3-hydroxypyruvate + glycine
- EC 2.6.1.46: diaminobutyrate--pyruvate transaminase. L-2,4-diaminobutanoate + pyruvate = L-aspartate 4-semialdehyde + L-alanine
- EC 2.6.1.47: alanine--oxomalonate transaminase. oxomalonate + L-alanine = aminomalonate + pyruvate
- EC 2.6.1.48: 5-aminovalerate transaminase. 5-aminopentanoate + 2-oxoglutarate = 5-oxopentanoate + L-glutamate
- EC 2.6.1.49: dihydroxyphenylalanine transaminase. L-dopa + 2-oxoglutarate = 3-(3,4-dihydroxyphenyl)pyruvate + L-glutamate
- EC 2.6.1.50: glutamine--scyllo-inositol transaminase. scyllo-inosose + L-glutamine = 1-amino-1-deoxy-scyllo-inositol + 2-oxoglutaramate
- EC 2.6.1.51: serine--pyruvate transaminase. L-serine + pyruvate = 3-hydroxypyruvate + L-alanine
- EC 2.6.1.52: phosphoserine transaminase. (1) O-phospho-L-serine + 2-oxoglutarate = 3-phosphooxypyruvate + L-glutamate. (2) 4-(phosphooxy)-L-threonine + 2-oxoglutarate = (R)-3-hydroxy-2-oxo-4-phosphooxybutanoate + L-glutamate
- EC 2.6.1.53: Transferred entry: 1.4.1.13 (glutamate synthase (NADPH))
- EC 2.6.1.54: pyridoxamine-phosphate transaminase. pyridoxamine 5'-phosphate + 2-oxoglutarate = pyridoxal 5'-phosphate + D-glutamate
- EC 2.6.1.55: taurine--2-oxoglutarate transaminase. taurine + 2-oxoglutarate = sulfoacetaldehyde + L-glutamate
- EC 2.6.1.56: 1D-1-guanidino-3-amino-1,3-dideoxy-scyllo-inositol transaminase. 1D-1-guanidino-3-amino-1,3-dideoxy-scyllo-inositol + pyruvate = 1D-1-guanidino-1-deoxy-3-dehydro-scyllo-inositol + L-alanine
- EC 2.6.1.57: aromatic-amino-acid transaminase. an aromatic L-alpha-amino acid + 2-oxoglutarate = an aromatic oxo-acid + L-glutamate
- EC 2.6.1.58: phenylalanine(histidine) transaminase. L-phenylalanine + pyruvate = 3-phenylpyruvate + L-alanine
- EC 2.6.1.59: dTDP-4-amino-4,6-dideoxygalactose transaminase. dTDP-4-amino-4,6-dideoxy-alpha-D-galactose + 2-oxoglutarate = dTDP-4-dehydro-6-deoxy-alpha-D-glucose + L-glutamate
- EC 2.6.1.60: aromatic-amino-acid--glyoxylate transaminase. an aromatic L-alpha-amino acid + glyoxylate = an aromatic oxo-acid + glycine
- EC 2.6.1.61: Transferred entry: 2.6.1.40 ((R)-3-amino-2-methylpropionate--pyruvate transaminase)
- EC 2.6.1.62: adenosylmethionine--8-amino-7-oxononanoate transaminase. (8S)-8-amino-7-oxononanoate + S-adenosyl-L-methionine = S-adenosyl-4-methylsulfanyl-2-oxobutanoate + (7R,8S)-7,8-diammoniononanoate
- EC 2.6.1.63: kynurenine--glyoxylate transaminase. (1) L-kynurenine + glyoxylate = kynurenate + glycine + H2O. (2) 3-hydroxy-L-kynurenine + glyoxylate = xanthurenate + glycine + H2O
- EC 2.6.1.64: glutamine--phenylpyruvate transaminase. 3-phenylpyruvate + L-glutamine = 2-oxoglutaramate + L-phenylalanine
- EC 2.6.1.65: N(6)-acetyl-beta-lysine transaminase. 6-acetamido-3-aminohexanoate + 2-oxoglutarate = 6-acetamido-3-oxohexanoate + L-glutamate
- EC 2.6.1.66: valine--pyruvate transaminase. L-valine + pyruvate = 3-methyl-2-oxobutanoate + L-alanine
- EC 2.6.1.67: 2-aminohexanoate transaminase. L-2-aminohexanoate + 2-oxoglutarate = 2-oxohexanoate + L-glutamate
- EC 2.6.1.68: Deleted entry
- EC 2.6.1.69: Deleted entry
- EC 2.6.1.70: aspartate--phenylpyruvate transaminase. 3-phenylpyruvate + L-aspartate = oxaloacetate + L-phenylalanine
- EC 2.6.1.71: lysine--pyruvate 6-transaminase. L-lysine + pyruvate = (S)-2-amino-6-oxohexanoate + L-alanine
- EC 2.6.1.72: D-4-hydroxyphenylglycine transaminase. D-4-hydroxyphenylglycine + 2-oxoglutarate = 4-hydroxyphenylglyoxylate + L-glutamate
- EC 2.6.1.73: methionine--glyoxylate transaminase. glyoxylate + L-methionine = 4-methylsulfanyl-2-oxobutanoate + glycine
- EC 2.6.1.74: cephalosporin-C transaminase. (7R)-7-(5-carboxy-5-oxopentanamido)deacetylcephalosporanate + D-glutamate = cephalosporin C + 2-oxoglutarate
- EC 2.6.1.75: cysteine-conjugate transaminase. S-(4-bromophenyl)-L-cysteine + 2-oxoglutarate = 3-((4-bromophenyl)sulfanyl)-2-oxopropanoate + L-glutamate
- EC 2.6.1.76: diaminobutyrate--2-oxoglutarate transaminase. L-2,4-diaminobutanoate + 2-oxoglutarate = L-aspartate 4-semialdehyde + L-glutamate
- EC 2.6.1.77: taurine--pyruvate aminotransferase. taurine + pyruvate = sulfoacetaldehyde + L-alanine
- EC 2.6.1.78: aspartate--prephenate aminotransferase. L-arogenate + oxaloacetate = prephenate + L-aspartate
- EC 2.6.1.79: glutamate--prephenate aminotransferase. L-arogenate + 2-oxoglutarate = prephenate + L-glutamate
- EC 2.6.1.80: nicotianamine aminotransferase. nicotianamine + 2-oxoglutarate = 3''-deamino-3''-oxonicotianamine + L-glutamate
- EC 2.6.1.81: succinylornithine transaminase. N(2)-succinyl-L-ornithine + 2-oxoglutarate = N-succinyl-L-glutamate 5-semialdehyde + L-glutamate
- EC 2.6.1.82: putrescine--2-oxoglutarate transaminase. putrescine + 2-oxoglutarate = 4-aminobutanal + L-glutamate
- EC 2.6.1.83: LL-diaminopimelate aminotransferase. (2S,6S)-2,6-diaminopimelate + 2-oxoglutarate = (S)-2,3,4,5-tetrahydrodipicolinate + L-glutamate + H2O + H(+)
- EC 2.6.1.84: arginine--pyruvate transaminase. L-arginine + pyruvate = 5-guanidino-2-oxopentanoate + L-alanine
- EC 2.6.1.85: aminodeoxychorismate synthase. chorismate + L-glutamine = 4-amino-4-deoxychorismate + L-glutamate
- EC 2.6.1.86: 2-amino-4-deoxychorismate synthase. (2S)-2-amino-4-deoxychorismate + L-glutamate = chorismate + L-glutamine
- EC 2.6.1.87: UDP-4-amino-4-deoxy-L-arabinose aminotransferase. UDP-4-amino-4-deoxy-beta-L-arabinose + 2-oxoglutarate = UDP-beta-L-threo-pentopyranos-4-ulose + L-glutamate
- EC 2.6.1.88: methionine transaminase. a 2-oxocarboxylate + L-methionine = 4-methylsulfanyl-2-oxobutanoate + an L-alpha-amino acid
- EC 2.6.1.89: dTDP-3-amino-3,6-dideoxy-alpha-D-glucopyranose transaminase. dTDP-3-amino-3,6-dideoxy-alpha-D-glucose + 2-oxoglutarate = dTDP-3-dehydro-6-deoxy-alpha-D-glucose + L-glutamate
- EC 2.6.1.90: dTDP-3-amino-3,6-dideoxy-alpha-D-galactopyranose transaminase. dTDP-3-amino-3,6-dideoxy-alpha-D-galactopyranose + 2-oxoglutarate = dTDP-3-dehydro-6-deoxy-alpha-D-galactose + L-glutamate
- EC 2.6.1.91: Transferred entry: 2.6.1.34 (UDP-N-acetylbacillosamine transaminase)
- EC 2.6.1.92: UDP-4-amino-4,6-dideoxy-N-acetyl-beta-L-altrosamine transaminase. UDP-4-amino-4,6-dideoxy-N-acetyl-beta-L-altrosamine + 2-oxoglutarate = UDP-2-acetamido-2,6-dideoxy-beta-L-arabino-hex-4-ulose + L-glutamate
- EC 2.6.1.93: neamine transaminase. neamine + 2-oxoglutarate = 6'-oxoparomamine + L-glutamate
- EC 2.6.1.94: 2'-deamino-2'-hydroxyneamine transaminase. 2'-deamino-2'-hydroxyneamine + 2-oxoglutarate = 2'-deamino-2'-hydroxy-6'-dehydroparomamine + L-glutamate
- EC 2.6.1.95: neomycin C transaminase. neomycin C + 2-oxoglutarate = 6'''-deamino-6'''-oxoneomycin C + L-glutamate
- EC 2.6.1.96: 4-aminobutyrate--pyruvate transaminase. (1) 4-aminobutanoate + pyruvate = succinate semialdehyde + L-alanine. (2) 4-aminobutanoate + glyoxylate = succinate semialdehyde + glycine
- EC 2.6.1.97: archaeosine synthase. 7-cyano-7-carbaguanosine(15) in tRNA + L-glutamine + H2O = archaeosine(15) in tRNA + L-glutamate
- EC 2.6.1.98: UDP-2-acetamido-2-deoxy-ribo-hexuluronate aminotransferase. UDP-2-acetamido-2-deoxy-alpha-D-ribo-hex-3-uluronate + L-glutamate = UDP-2-acetamido-3-amino-2,3-dideoxy-alpha-D-glucuronate + 2-oxoglutarate
- EC 2.6.1.99: L-tryptophan--pyruvate aminotransferase. L-tryptophan + pyruvate = indole-3-pyruvate + L-alanine
- EC 2.6.1.100: L-glutamine:2-deoxy-scyllo-inosose aminotransferase. 2-deoxy-L-scyllo-inosose + L-glutamine = 2-deoxy-scyllo-inosamine + 2-oxoglutaramate
- EC 2.6.1.101: L-glutamine:3-amino-2,3-dideoxy-scyllo-inosose aminotransferase. 3-amino-2,3-dideoxy-scyllo-inosose + L-glutamine = 2-deoxystreptamine + 2-oxoglutaramate
- EC 2.6.1.102: GDP-perosamine synthase. GDP-alpha-D-perosamine + 2-oxoglutarate = GDP-4-dehydro-alpha-D-rhamnose + L-glutamate
- EC 2.6.1.103: (S)-3,5-dihydroxyphenylglycine transaminase. (S)-3,5-dihydroxyphenylglycine + 2-oxoglutarate = 2-(3,5-dihydroxyphenyl)-2-oxoacetate + L-glutamate
- EC 2.6.1.104: 3-dehydro-glucose-6-phosphate--glutamate transaminase. 3-dehydro-D-glucose 6-phosphate + L-glutamate = D-kanosamine 6-phosphate + 2-oxoglutarate
- EC 2.6.1.105: lysine--8-amino-7-oxononanoate transaminase. (8S)-8-amino-7-oxononanoate + L-lysine = (7R,8S)-7,8-diammoniononanoate + (S)-2-amino-6-oxohexanoate
- EC 2.6.1.106: dTDP-3-amino-3,4,6-trideoxy-alpha-D-glucose transaminase. dTDP-3-amino-3,4,6-trideoxy-alpha-D-glucose + 2-oxoglutarate = dTDP-3-dehydro-4,6-dideoxy-alpha-D-glucose + L-glutamate
- EC 2.6.1.107: beta-methylphenylalanine transaminase. (3S)-3-methyl-L-phenylalanine + 2-oxoglutarate = (3S)-2-oxo-3-phenylbutanoate + L-glutamate
- EC 2.6.1.108: (5-formylfuran-3-yl)methyl phosphate transaminase. 4-(hydroxymethyl)-2-furancarboxaldehyde phosphate + L-alanine = [5-(aminomethyl)-3-furyl]methyl phosphate + pyruvate
- EC 2.6.1.109: 8-amino-3,8-dideoxy-alpha-D-manno-octulosonate transaminase. 8-amino-3,8-dideoxy-alpha-D-manno-octulosonate + 2-oxoglutarate = 3,8-dideoxy-8-oxo-alpha-D-manno-octulosonate + L-glutamate
- EC 2.6.1.110: dTDP-4-dehydro-2,3,6-trideoxy-D-glucose 4-aminotransferase. dTDP-4-amino-2,3,4,6-tetradeoxy-alpha-D-erythro-hexopyranose + 2-oxoglutarate = dTDP-4-dehydro-2,3,6-trideoxy-alpha-D-hexopyranose + L-glutamate
- EC 2.6.1.111: 3-aminobutanoyl-CoA transaminase. (3S)-3-aminobutanoyl-CoA + 2-oxoglutarate = acetoacetyl-CoA + L-glutamate
- EC 2.6.1.112: (S)-ureidoglycine--glyoxylate transaminase. (S)-2-ureidoglycine + glyoxylate = N-carbamoyl-2-oxoglycine + glycine
- EC 2.6.1.113: putrescine--pyruvate transaminase. putrescine + pyruvate = 4-aminobutanal + L-alanine
- EC 2.6.1.114: 8-demethyl-8-aminoriboflavin-5'-phosphate synthase. FMN + L-glutamate + 3 A + O2 + H2O = 8-amino-8-demethylriboflavin 5'-phosphate + 2-oxoglutarate + 3 AH2 + CO2 + H(+)
- EC 2.6.1.115: 5-hydroxydodecatetraenal 1-aminotransferase. (2E,5S,6E,8E,10E)-1-aminododeca-2,6,8,10-tetraen-5-ol + pyruvate = (2E,5S,6E,8E,10E)-5-hydroxydodeca-2,6,8,10-tetraenal + L-alanine
- EC 2.6.1.116: 6-aminohexanoate aminotransferase. 6-aminohexanoate + 2-oxoglutarate = 6-oxohexanoate + L-glutamate
- EC 2.6.1.117: L-glutamine--4-(methylsulfanyl)-2-oxobutanoate aminotransferase. 4-methylsulfanyl-2-oxobutanoate + L-glutamine = 2-oxoglutaramate + L-methionine
- EC 2.6.1.118: [amino group carrier protein]-gamma-(L-lysyl)-L-glutamate aminotransferase. [amino-group carrier protein]-C-terminal-gamma-(L-lysyl)-L-glutamate + 2-oxoglutarate = [amino-group carrier protein]-C-terminal-N-(1-carboxy-5-oxopentan-1-yl)-L-glutamine + L-glutamate
- EC 2.6.1.119: vanillin aminotransferase. vanillin + L-alanine = vanillylamine + pyruvate
- EC 2.6.1.120: beta-alanine--2-oxoglutarate transaminase. beta-alanine + 2-oxoglutarate = 3-oxopropanoate + L-glutamate
- EC 2.6.1.121: 8-amino-7-oxononanoate carboxylating dehydrogenase. (8S)-8-amino-7-oxononanoate + L-lysyl-[protein] + CO2 = (7R,8S)-8-amino-7-(carboxyamino)nonanoate + (S)-2-amino-6-oxohexanoyl-[protein] + 2 H(+)
- EC 2.6.1.122: UDP-N-acetyl-3-dehydro-alpha-D-glucosamine 3-aminotranferase. UDP-2-acetamido-3-amino-2,3-dideoxy-alpha-D-glucopyranose + 2-oxoglutarate = UDP-2-acetamido-3-dehydro-2-deoxy-alpha-D-glucopyranose + L-glutamate
- EC 2.6.1.123: 4-amino-4-deoxychorismate synthase (2-amino-4-deoxychorismate-forming). chorismate + 2 L-glutamine + H2O = 4-amino-4-deoxychorismate + 2 L-glutamate + NH4(+)
- EC 2.6.1.124: [amino-group carrier protein]-gamma-(L-ornithyl)-L-glutamate aminotransferase. [amino-group carrier protein]-C-terminal-gamma-(L-ornithyl)-L-glutamate + 2-oxoglutarate = [amino-group carrier protein]-C-terminal-gamma-(L-glutamyl-5-semialdehyde)-L-glutamate + L-glutamate
- EC 2.6.1.125: L-arginine:2-oxoglutarate transaminase. L-arginine + 2-oxoglutarate = 5-guanidino-2-oxopentanoate + L-glutamate
- EC 2.6.1.126: L-aspartate:5-guanidino-3-methyl-2-oxopentanoate transaminase. (3R)-5-guanidino-3-methyl-2-oxopentanoate + L-aspartate = (3R)-3-methyl-L-arginine + oxaloacetate
- EC 2.6.1.127: spermidine--8-amino-7-oxononanoate transaminase. (8S)-8-amino-7-oxononanoate + spermidine = N-(3-aminopropyl)-4-aminobutanal + (7R,8S)-7,8-diammoniononanoate
- EC 2.6.1.n1: Transferred entry: 2.6.1.87 (UDP-4-amino-4-deoxy-L-arabinose aminotransferase)
- EC 2.6.1.n2: Transferred entry: 2.6.1.105 (lysine--8-amino-7-oxononanoate transaminase)
